GMP biosynthesis in Bacteroides fragilis (strain ATCC 25285 / DSM 2151 / CCUG 4856 / JCM 11019 / LMG 10263 / NCTC 9343 / Onslow / VPI 2553 / EN-2)

Class: Purine metabolism

Sub-pathway: GMP from XMP (L-Gln route)
Step 1 of 1: GMP synthase [glutamine-hydrolyzing], gene guaA (BF0887), UniProt Q5LGV6, EC 6.3.5.2
  XMP + L-glutamine + ATP + H2O = GMP + L-glutamate + AMP + diphosphate + 2 H(+) [RHEA:11680]
  Evidence for the pathway: by sequence model
